Primary metabolic pathway involved in trimethylaminuria
Unpleasant Smell: A Case Report of Trimethylaminuria (Fish Odour Syndrome) in a Child. Alexander Muacevic, et al. Cureus. 2025 Feb 19;17(2). PMC11929150, F1

FMO3: flavin-containing monooxygenase 3; TMAO: trimethylamine-N-oxide; TMA: trimethylamine.Image credit: Dr. Resende. The structure of the schematic is based on Reference [2]
